3-chlorobenzyl alcohol (cpd22764) in ModelSEED biochemistry

formula C7H7ClO, charge 0, mass 142.0; SMILES OCc1cccc(Cl)c1; InChIKey ZSRDNPVYGSFUMD-UHFFFAOYSA-N

MetaCyc CPD-10659

Formed in:
- NADH + O2 + H+ + 1-chloro-3-methylbenzene => H2O + NAD + 3-chlorobenzyl alcohol (rxn25927, EC 1.14.13.-)
- O2 + 2 H+ + 1-chloro-3-methylbenzene + 2 Reduced-ferredoxins <=> H2O + 3-chlorobenzyl alcohol + 2 Oxidized-ferredoxins (rxn40934, EC 1.14.15.26)
Consumed in:
- NAD + 3-chlorobenzyl alcohol <=> NADH + H+ + 3-chlorobenzaldehyde (rxn25928, EC 1.1.1.90)